acyl phosphatidylglycerol octadec-11-enoyl (cpd15408) in ModelSEED biochemistry

formula C60H110O11P, charge -1, mass 1037.0

BiGG apg181

Formed in:
- 2-Acyl-sn-glycero-3-phosphoethanolamine octadec-11-enoyl + Phosphatidylglycerol dioctadec-11-enoyl <=> Glycerophosphoethanolamine + acyl phosphatidylglycerol octadec-11-enoyl (rxn08830)
- 2-Acyl-sn-glycero-3-phosphoglycerol octadec-11-enoyl + Phosphatidylglycerol dioctadec-11-enoyl <=> Glycerophosphoglycerol + acyl phosphatidylglycerol octadec-11-enoyl (rxn08837)